Kinetic measurements of one enzymatic reaction
Pisum sativum: diamine oxidase (EC 1.4.3.22).
  - forward direction; pH 7, 30 °C; Km(Bis(3-aminopropyl)amine) 0.002 M

Reaction: H2O + O2 + Bis(3-aminopropyl)amine <-> NH3 + H2O2 + N-(3-Aminopropyl)aminopropanal (SABIO-RK)